Reaction: UDP-D-glucose + trans-Resveratrol <-> UDP + Piceid (SABIO-RK)

Arabidopsis thaliana: flavonol 3-O-glucosyltransferase (EC 2.4.1.91), UGT71C1 (O82381). Source: Substrate specificities of family 1 UGTs gained by domain swapping (PMID 19261311).
  - trans-Resveratrol + UDP-D-glucose => UDP + Piceid
Arabidopsis thaliana: flavonol 3-O-glucosyltransferase (EC 2.4.1.91), UGT71C1 (O82381), UGT71C2 (O82382). Source: Substrate specificities of family 1 UGTs gained by domain swapping (PMID 19261311).
  - trans-Resveratrol + UDP-D-glucose => UDP + Piceid
  - UDP-D-glucose + trans-Resveratrol => Piceid + UDP
Arabidopsis thaliana: flavonol 3-O-glucosyltransferase (EC 2.4.1.91), UGT71C1 (O82381), UGT71E1 (Q6VAB2). Source: Substrate specificities of family 1 UGTs gained by domain swapping (PMID 19261311).
  - trans-Resveratrol + UDP-D-glucose => UDP + Piceid
Arabidopsis thaliana: flavonol 3-O-glucosyltransferase (EC 2.4.1.91), UGT71C2 (O82382). Source: Substrate specificities of family 1 UGTs gained by domain swapping (PMID 19261311).
  - UDP-D-glucose + trans-Resveratrol => UDP + Piceid
Arabidopsis thaliana: flavonol 3-O-glucosyltransferase (EC 2.4.1.91), UGT71C2 (O82382), UGT71E1 (Q6VAB2). Source: Substrate specificities of family 1 UGTs gained by domain swapping (PMID 19261311).
  - trans-Resveratrol + UDP-D-glucose => Piceid + UDP
Stevia rebaudiana: flavonol 3-O-glucosyltransferase (EC 2.4.1.91), UGT71E1 (Q6VAB2). Source: Substrate specificities of family 1 UGTs gained by domain swapping (PMID 19261311).
  - UDP-D-glucose + trans-Resveratrol => Piceid + UDP
Stevia rebaudiana: flavonol 3-O-glucosyltransferase (EC 2.4.1.91), UGT71E1 (Q6VAB2), UGT71C1 (O82381). Source: Substrate specificities of family 1 UGTs gained by domain swapping (PMID 19261311).
  - trans-Resveratrol + UDP-D-glucose => Piceid + UDP